MNXR166973: GalNAc-alpha-(1->4)-GalNAc-alpha-(1->3)-diNAcBac-PP-undecaprenol alpha-1,4-N-acetyl-D-galactosaminyltransferase

Reaction: 3 UDP-N-acetyl-alpha-D-galactosamine + N-acetyl-alpha-D-galactosaminyl-(1->4)-N-acetyl-alpha-D-galactosaminyl-(1->3)-N,N'-diacetyl-alpha-D-bacillosaminyl-tri-trans,heptacis-undecaprenyl diphosphate = 3 UDP + 3 H(+) + [alpha-D-GalNAc-(1->4)]4-alpha-D-GalNAc-(1->3)-alpha-D-diNAcBac-tri-trans,hepta-cis-undecaprenyl diphosphate
Mass and charge balanced.
EC numbers: 2.4.1.292 (GalNAc-alpha-(1->4)-GalNAc-alpha-(1->3)-diNAcBac-PP-undecaprenol alpha-1,4-N-acetyl-D-galactosaminyltransferase)

The same reaction in each source database:
- Rhea 34519: N-acetyl-alpha-D-galactosaminyl-(1->4)-N-acetyl-alpha-D-galactosaminyl-(1->3)-N,N'-diacetyl-alpha-D-bacillosaminyl-tri-trans,heptacis-undecaprenyl diphosphate + 3 UDP-N-acetyl-alpha-D-galactosamine = [alpha-D-GalNAc-(1->4)]4-alpha-D-GalNAc-(1->3)-alpha-D-diNAcBac-tri-trans,hepta-cis-undecaprenyl diphosphate + 3 UDP + 3 H(+)
